MNXR204047: reaction in the MetaNetX namespace

Reaction: 5-hydroxy-fluvastatin [side 1] + H(+) [side 2] + ADP [side 2] + phosphate [side 2] = 5-hydroxy-fluvastatin [side 2] + ATP [side 2] + H2O [side 2]
Mass and charge balanced. Transport between compartments.

The same reaction in each source database:
- VMH 5OHFVSteb: Water [cytosol] + ATP [cytosol] + 5-hydroxy-fluvastatin [cytosol] => h [cytosol] + ADP [cytosol] + hydrogenphosphate [cytosol] + 5-hydroxy-fluvastatin [extracellular]
